brl2
Schizosaccharomyces pombe, Gene Ontology annotations (PomBase)

Regulator gene: SPCC970.10c, histone H2B-K119 ubiquitin ligase complex (HULC) subunit, ubiquitin-protein ligase E3 Brl2

Targets (1):
- htb1 (SPCC622.09), histone H2B Htb1: target of histone H2B C-terminal K residue ubiquitin ligase activity, experiment, PMID 17363370
